Organism: Homo sapiens
Category: Metabolite Pathway / Drug Action

Summary
Cyclizine is an H1 antihistamine and antiemetic drug used for the prevention and treatment of nausea, vomiting, and dizziness associated with motion sickness, and vertigo. H1-antihistamines interfere with the agonist action of histamine at the H1 receptor and are administered to attenuate inflammatory process in order to treat conditions such as allergic rhinitis, allergic conjunctivitis, and urticaria. H1-antihistamines act on H1 receptors in T-cells to inhibit the immune response, in blood vessels to constrict dilated blood vessels, and in smooth muscles of lungs and intestines to relax those muscles. Allergies causes blood vessel dilation which causes swelling (edema) and fluid leakage. Cyclizine inhibits the H1 histamine receptor on blood vessel endothelial cells. This normally activates the Gq signalling cascade which activates phospholipase C which catalyzes the production of Inositol 1,4,5-trisphosphate (IP3) and Diacylglycerol (DAG). Because of the inhibition, IP3 doesn't activate the release of calcium from the sarcoplasmic reticulum, and DAG doesn't activate the release of calcium into the cytosol of the endothelial cell. This causes a low concentration of calcium in the cytosol, and it, therefore, cannot bind to calmodulin. Calcium bound calmodulin is required for the activation of the calmodulin-binding domain of nitric oxide synthase. The inhibition of nitric oxide synthesis prevents the activation of myosin light chain phosphatase. This causes an accumulation of myosin light chain-phosphate which causes the muscle to contract and the blood vessel to constrict, decreasing the swelling and fluid leakage from the blood vessels caused by allergens.

Proteins
Protein kinase C alpha type (PRKCA, P17252); Histamine H1 receptor (HRH1, P35367); Nitric oxide synthase, endothelial (NOS3, P29474); Voltage-dependent P/Q-type calcium channel subunit alpha-1A (CACNA1A, O00555); Voltage-dependent L-type calcium channel subunit beta-1 (CACNB1, Q02641); Voltage-dependent calcium channel subunit alpha-2/delta-2 (CACNA2D2, Q9NY47); Inositol 1,4,5-trisphosphate receptor type 1 (ITPR1, Q14643); Myosin light chain 3 (MYL3, P08590); Calmodulin-1 (CALM1, P0DP23); Myosin light chain kinase, smooth muscle (MYLK, Q15746); Phospholipase; Calmodulin

Genes in the diagram
GNAQ, PLCB1, PPP1CB

Compounds and other labels in the diagram
Activation; Calcium; Citrulline; Cyclizine; diacylglycerol; FAD; Flavin Mononucleotide; Histamine; Hydrogen Ion; Inhibition; Inositol 1,4,5-trisphosphate; L-Arginine; Magnesium; Manganese; NADP; NADPH; Nitric oxide; Oxygen; Phosphatidylinositol 4,5-bisphosphate; Protein; Tetrahydrobiopterin; Water

References
PMID 22035879, PMID 7913608, PMID 2174351, PMID 11752352, PMID 2890562, PMID 6701456, PMID 6387510, PMID 4074605, PMID 6449094, PMID 29126136, PMID 6385987, PMID 7925473, PMID 12508121, PMID 3417683, PMID 3357795, PMID 2789520

Pathway: Cyclizine H1-Antihistamine Blood Vessel Constriction Action Pathway (SMP0174996, PW176683)